Pathway figure: Hypothetical model
Paper: miR-181a/MSC-Loaded Nano-Hydroxyapatite/Collagen Accelerated Bone Defect Repair in Rats by Targeting Ferroptosis Pathway. Xiongjun Xu, et al. J Funct Biomater. 2024 Dec;15(12). PMC11677460, F10
Possible Homo sapiens genes, matched automatically to the figure's text: TP53, SLC7A11, MSC

Caption: The hypothetical model. The miR-181a/MSC-loaded nano-hydroxyapatite/collagen accelerated bone defect repair by targeting TP53-mediated ferroptosis signaling pathway
